D-glucarate degradation in Ralstonia nicotianae (strain ATCC BAA-1114 / GMI1000) (Ralstonia solanacearum)

Class: Carbohydrate acid metabolism

Sub-pathway: 2,5-dioxopentanoate from D-glucarate
Step 2 of 2: Probable 5-dehydro-4-deoxyglucarate dehydratase, gene RSp0826, UniProt Q8XRK5, EC 4.2.1.41
  5-dehydro-4-deoxy-D-glucarate + H(+) = 2,5-dioxopentanoate + CO2 + H2O [RHEA:24608]
  Evidence for the pathway: by sequence model
